Reaction: 3 reduced [NADPH--hemoprotein reductase] + obtusifoliol + 3 O2 = 3 oxidized [NADPH--hemoprotein reductase] + 4alpha-methyl-5alpha-ergosta-8,14,24(28)-trien-3beta-ol + formate + 4 H2O
Not balanced or not checked.

The same reaction in each source database:
- Rhea: obtusifoliol + 3 reduced [NADPH--hemoprotein reductase] + 3 O2 = 4alpha-methyl-5alpha-ergosta-8,14,24(28)-trien-3beta-ol + formate + 3 oxidized [NADPH--hemoprotein reductase] + 4 H2O + 4 H(+)

Names: sterol 14alpha-demethylase
EC numbers: 1.14.14.154 (sterol 14alpha-demethylase)
Source identifiers: Rhea 14917
MetaNetX MNXR165692
